MNXR190666: ATP:1D-myo-Inositol 1,4,5,6-tetrakisphosphate phosphotransferase

Reaction: 1D-myo-inositol 1,4,5,6-tetrakisphosphate + ATP = 1D-myo-inositol 1,3,4,5,6-pentakisphosphate + H(+) + ADP
Mass and charge balanced.
Compounds:
- 1D-myo-inositol 1,4,5,6-tetrakisphosphate (MNXM1102088; chebi:57627), C6H8O18P4, charge -8, SMILES O=P([O-])([O-])O[C@@H]1[C@@H](OP(=O)([O-])[O-])[C@H](OP(=O)([O-])[O-])[C@@H](O)[C@@H](O)[C@H]1OP(=O)([O-])[O-]
- ATP (MNXM3; chebi:30616), C10H12N5O13P3, charge -4, SMILES NC1=NC=NC2=C1N=CN2[C@@H]1O[C@H](COP(=O)([O-])OP(=O)([O-])OP(=O)([O-])[O-])[C@@H](O)[C@H]1O
- 1D-myo-inositol 1,3,4,5,6-pentakisphosphate (MNXM1104075; chebi:57733), C6H7O21P5, charge -10, SMILES O=P([O-])([O-])O[C@@H]1[C@@H](OP(=O)([O-])[O-])[C@H](OP(=O)([O-])[O-])[C@H](O)[C@H](OP(=O)([O-])[O-])[C@H]1OP(=O)([O-])[O-]
- H(+) (MNXM1; mnx:PROTON), H, charge 1, SMILES [H+]
- ADP (MNXM40333; chebi:456216), C10H12N5O10P2, charge -3, SMILES NC1=NC=NC2=C1N=CN2[C@@H]1O[C@H](COP(=O)([O-])OP(=O)([O-])[O-])[C@@H](O)[C@H]1O
EC numbers: 2.7.1.151 (inositol-polyphosphate multikinase)

The same reaction in each source database:
- BiGG AMITKP (ATP:1D-myo-Inositol 1,4,5,6-tetrakisphosphate phosphotransferase): ADP C10H12N5O10P2 + 1D myo Inositol 1 3 4 5 6 pentakisphosphate C6H7O21P5 = ATP C10H12N5O13P3 + H+ + 1D myo Inositol 1 4 5 6 tetrakisphosphate C6H8O18P4
- BiGG AMITKPn (ATP:1D-myo-Inositol 1,4,5,6-tetrakisphosphate phosphotransferase, nucleus): ADP C10H12N5O10P2 + 1D myo Inositol 1 3 4 5 6 pentakisphosphate C6H7O21P5 = ATP C10H12N5O13P3 + H+ + 1D myo Inositol 1 4 5 6 tetrakisphosphate C6H8O18P4
- BiGG MI1456PK (Inositol-polyphosphate multikinase): ADP C10H12N5O10P2 + H+ + 1D myo Inositol 1 3 4 5 6 pentakisphosphate C6H7O21P5 = ATP C10H12N5O13P3 + 1D myo Inositol 1 4 5 6 tetrakisphosphate C6H8O18P4
- BiGG MI1456PKn (Inositol 1 4 5 6 tetrakisphosphate 3 kinase nucleus): ADP C10H12N5O10P2 + H+ + 1D myo Inositol 1 3 4 5 6 pentakisphosphate C6H7O21P5 = ATP C10H12N5O13P3 + 1D myo Inositol 1 4 5 6 tetrakisphosphate C6H8O18P4
- KEGG R05801 (ATP:1D-myo-inositol-1,4,5,6-tetrakisphosphate 3-phosphotransferase): ATP + 1D-myo-Inositol 1,4,5,6-tetrakisphosphate <=> ADP + 1D-myo-Inositol 1,3,4,5,6-pentakisphosphate
- MetaCyc RXN-7162 (ATP:1D-myo-inositol-1,4,5-trisphosphate 6-phosphotransferase): D-myo-inositol (1,4,5,6)-tetrakisphosphate + ATP => H+ + D-myo-inositol 1,3,4,5,6-pentakisphosphate + ADP
- Rhea 11856: 1D-myo-inositol 1,4,5,6-tetrakisphosphate + ATP = 1D-myo-inositol 1,3,4,5,6-pentakisphosphate + ADP + H(+)
- SABIO-RK 5392: ATP + 1D-myo-Inositol 1,4,5,6-tetrakisphosphate = ADP + 1D-myo-Inositol 1,3,4,5,6-pentakisphosphate
- ModelSEED rxn04041 (ATP:1D-myo-inositol-1,4,5-trisphosphate 6-phosphotransferase; ArgRIII; AtIpk2alpha; AtIpk2beta; IP3/IP4 6-/3-kinase; IP3/IP4 dual-specificity 6-/3-kinase; IpK2; IpmK; R05801; inositol polyphosphate 6-/3-/5-kinase; inositol-1,4,5,6- tetrakisphosphate 3-kinase; inositol-polyphosphate multikinase): ATP + Inositol 1,4,5,6-tetrakisphosphate = ADP + H+ + Inositol 1,3,4,5,6-pentakisphosphate
- ModelSEED rxn24251 (IP3/IP4 6-/3-kinase; ATP:1D-myo-inositol-1,4,5-trisphosphate 6-phosphotransferase; ArgRIII; AtIpk2alpha; AtIpk2beta; IP3/IP4 dual-specificity 6-/3-kinase; IpK2; IpmK; RXN-7162.n; inositol polyphosphate 6-/3-/5-kinase; inositol-1,4,5,6- tetrakisphosphate 3-kinase; inositol-polyphosphate multikinase): ATP + Inositol 1,4,5,6-tetrakisphosphate = ADP + H+ + Inositol 1,3,4,5,6-pentakisphosphate
- VMH HMR_6574: ATP + 1D-myo-inositol 1,4,5,6-tetrakisphosphate(8-) => h + ADP + myo-inositol 1,3,4,5,6-pentakisphosphate(10-)
- VMH MI1456PKn: ATP + 1D-myo-inositol 1,4,5,6-tetrakisphosphate(8-) => h + ADP + myo-inositol 1,3,4,5,6-pentakisphosphate(10-)
